Caption: Proposed biosynthetic pathway of (+)- and (−)-borneol from geranyl pyrophosphate. Figure modified from Croteau, R.B. et al., 1985.
Paper: Identification of a sex pheromone of the chrysanthemum lace bug Corythucha marmorata (Hemiptera: Tingidae). Kisaki Watanabe, et al. Sci Rep. 2017;7:7302. PMC5544738, Figure 6
Pathway figure: Proposed biosynthetic pathway of (+)- and (−)-borneol from geranyl pyrophosphate
